all-trans-retinol + reduced [NADPH--hemoprotein reductase] + O2 = all-trans-retinal + oxidized [NADPH--hemoprotein reductase] + 2 H2O + H(+)
Rhea reaction RHEA:42092

Participants:
- all-trans-retinol: CHEBI:17336; formula C20H30O, charge 0; SMILES CC1=C(/C=C/C(C)=C/C=C/C(C)=C/CO)C(C)(C)CCC1
- reduced [NADPH--hemoprotein reductase]: GENERIC:11964; reactive part FMNH2 (CHEBI:57618)
- O2 [dioxygen]: CHEBI:15379; formula O2, charge 0; SMILES O=O
- all-trans-retinal: CHEBI:17898; formula C20H28O, charge 0; SMILES CC1=C(/C=C/C(C)=C/C=C/C(C)=C/C=O)C(C)(C)CCC1
- oxidized [NADPH--hemoprotein reductase]: GENERIC:11965; reactive part FMN (CHEBI:58210)
- H(+) [hydron]: CHEBI:15378; formula H, charge 1; SMILES [H+]
- 2 x H2O [water]: CHEBI:15377; formula H2O, charge 0; SMILES O
Reaction SMILES (left to right): CC1=C(/C=C/C(C)=C/C=C/C(C)=C/CO)C(C)(C)CCC1.CC1=C(C)C=C2C(=C1)NC1=C(NC(=O)NC1=O)N2C[C@H](O)[C@H](O)[C@H](O)COP(=O)([O-])[O-].O=O>>[H]C(=O)/C=C(C)/C=C/C=C(C)/C=C/C1=C(C)CCCC1(C)C.CC1=C(C)C=C2C(=C1)/N=C1/C(=O)[N-]C(=O)N=C1N2C[C@H](O)[C@H](O)[C@H](O)COP(=O)([O-])[O-].[H]O[H].[H]O[H].[H+]
Status: approved, chemically balanced.

Enzymes curated in Swiss-Prot (33 proteins, 17 organisms):
- Homo sapiens (Human): CYP1A1, Cytochrome P450 1A1 (P04798; physiological direction left-to-right; experimental; PMID:10681376); CYP1A2, Cytochrome P450 1A2 (P05177; physiological direction left-to-right; experimental; PMID:10681376); CYP3A4, Cytochrome P450 3A4 (P08684; physiological direction left-to-right; experimental; PMID:10681376); CYP2D6, Cytochrome P450 2D6 (P10635; physiological direction left-to-right; experimental; PMID:10681376); CYP3A5, Cytochrome P450 3A5 (P20815; physiological direction left-to-right; experimental; PMID:10681376); CYP1B1, Cytochrome P450 1B1 (Q16678; physiological direction left-to-right; experimental; PMID:10681376)
- Mus musculus (Mouse): Cyp1a1, Cytochrome P450 1A1 (P00184; physiological direction left-to-right; by similarity); Cyp1a2, Cytochrome P450 1A2 (P00186; physiological direction left-to-right; by similarity); Cyp1b1, Cytochrome P450 1B1 (Q64429; physiological direction left-to-right; experimental; PMID:15258110)
- Balaenoptera acutorostrata (Common minke whale) (Balaena rostrata): CYP1A2, Cytochrome P450 1A2 (Q3LFT9; physiological direction left-to-right; by similarity); CYP1A1, Cytochrome P450 1A1 (Q3LFU0; physiological direction left-to-right; by similarity)
- Callithrix jacchus (White-tufted-ear marmoset) (Simia Jacchus): CYP1A2, Cytochrome P450 1A2 (O77810; physiological direction left-to-right; by similarity)
- Canis lupus familiaris (Dog) (Canis familiaris): CYP1A1, Cytochrome P450 1A1 (P56590; physiological direction left-to-right; by similarity); CYP1A2, Cytochrome P450 1A2 (P56592; physiological direction left-to-right; by similarity)
- Cavia porcellus (Guinea pig): CYP1A1, Cytochrome P450 1A1 (Q06367; physiological direction left-to-right; by similarity); CYP1A2, Cytochrome P450 1A2 (Q64391; physiological direction left-to-right; by similarity)
- Felis catus (Cat) (Felis silvestris catus): CYP1A2, Cytochrome P450 1A2 (Q5KQT6; physiological direction left-to-right; by similarity); CYP1A1, Cytochrome P450 1A1 (Q5KQT7; physiological direction left-to-right; by similarity)
- Macaca fascicularis (Crab-eating macaque) (Cynomolgus monkey): CYP1A2, Cytochrome P450 1A2 (O77809; physiological direction left-to-right; by similarity); CYP1A1, Cytochrome P450 1A1 (P33616; physiological direction left-to-right; by similarity)
- Macaca fuscata fuscata (Japanese macaque): CYP1A2, Cytochrome P450 1A2 (Q4H4C3; physiological direction left-to-right; by similarity)
- Macaca mulatta (Rhesus macaque): CYP1A1, Cytochrome P450 1A1 (Q6GUR1; physiological direction left-to-right; by similarity)
- Mesocricetus auratus (Golden hamster): CYP1A2, Cytochrome P450 1A2 (P24453; physiological direction left-to-right; by similarity); CYP1A1, Cytochrome P450 1A1 (Q00557; physiological direction left-to-right; by similarity)
- Oryctolagus cuniculus (Rabbit): CYP1A2, Cytochrome P450 1A2 (P00187; physiological direction left-to-right; by similarity); CYP1A1, Cytochrome P450 1A1 (P05176; physiological direction left-to-right; by similarity)
- Ovis aries (Sheep): CYP1A1, Cytochrome P450 1A1 (P56591; physiological direction left-to-right; by similarity)
- Pan paniscus (Pygmy chimpanzee) (Bonobo): CYP2D6, Cytochrome P450 2D6 (Q2XNC9; physiological direction left-to-right; by similarity)
- Pan troglodytes (Chimpanzee): CYP2D6, Cytochrome P450 2D6 (Q2XNC8; physiological direction left-to-right; by similarity)
- Pongo abelii (Sumatran orangutan) (Pongo pygmaeus abelii): CYP1A2, Cytochrome P450 1A2 (Q5RBQ1; physiological direction left-to-right; by similarity)
- Rattus norvegicus (Rat): Cyp1a1, Cytochrome P450 1A1 (P00185; physiological direction left-to-right; by similarity); Cyp1a2, Cytochrome P450 1A2 (P04799; physiological direction left-to-right; by similarity); Cyp1b1, Cytochrome P450 1B1 (Q64678; physiological direction left-to-right; by similarity)

Literature: PMID:10681376
